Relations of Homo sapiens VSIG10L in Comparative Toxicogenomics Database, through Pathway Commons
Gene-to-gene relations here were derived automatically, often by joining two papers through a shared chemical. They need not mean that one gene acts on the other.

VSIG10L has its expression controlled by NOG [PMID 27188386]; TGFB1 [PMID 30165855].
VSIG10L is affected by 17beta-estradiol [PMID 30165855]; 2,3,7,8-tetrachlorodibenzodioxine [PMID 21632981, 33387578]; Arsenic [PMID 32525701]; Lactic Acid [PMID 30851411]; N(alpha)-methyl-L-tryptophan [PMID 31054353]; benzo[a]pyrene [PMID 27901495]; bisphenol F [PMID 31601247]; butanal [PMID 26079696]; cisplatin [PMID 27392435]; copper(II) sulfate [PMID 19549813]; cyclosporin A [PMID 27989131]; dorsomorphin [PMID 27188386]; entinostat [PMID 27188386]; hydroquinone [PMID 31256213]; niclosamide [PMID 36318118]; phenylmercury acetate [PMID 26272509, 27188386]; quercetin [PMID 21632981]; temozolomide [PMID 31758290]; thimerosal [PMID 27188386]; valproic acid [PMID 25979313, 29154799].